Caption: Proposed signaling pathway for fragment C. Based on the results obtained by Aguilera and co-workers, fragment C can induce cerebellar granular cell survival under stress conditions, activating signaling pathways associated with Trk receptors that include the activation of PLC, the Ras/MAPK pathway and the PI3 pathway, leading to the survival of the cell [,]. Another possible retrograde pathway of fragment C of tetanus toxin is shared by p75NTR, TrkB and BDNF, which is strongly dependent on the activities of the small GTPases Rab5 and Rab7 [].
Paper: Fragment C of Tetanus Toxin: New Insights into Its Neuronal Signaling Pathway. Ana C. Calvo, et al. Int J Mol Sci. 2012;13(6):6883-6901. PMC3397502, F7
Pathway figure: Proposed signaling pathway for fragment C
